Pathway: terpenoid biosynthesis
Organism: Magnolia grandiflora (Southern magnolia)

Class: Secondary metabolite biosynthesis

Member: Beta-cubebene synthase, UniProt B3TPQ6, EC 4.2.3.128
  (2E,6E)-farnesyl diphosphate = beta-cubebene + diphosphate [RHEA:32019] PMID:18467455
  Cofactors: Mg(2+)
  Function: Sesquiterpene synthase converting farnesyl diphosphate into beta-cubebene (24.5%), alpha-muurolene (19.3%), delta-cadinol (18.6%), delta-elemene (16.0%), tau-muurolene (10.8%), and beta-elemene (10.8%). No activity with geranyl diphosphate or geranylgeranyl diphosphate.
Member: Alpha-terpineol synthase, chloroplastic, UniProt B3TPQ7, EC 4.2.3.111, 4.2.3.112
  (2E)-geranyl diphosphate + H2O = (S)-alpha-terpineol + diphosphate [RHEA:32551] PMID:18467455
  (2E)-geranyl diphosphate + H2O = (R)-alpha-terpineol + diphosphate [RHEA:32555] PMID:18467455
  Cofactors: Mg(2+), Mn(2+)
  Location: Plastid, chloroplast
